Reaction catalysed:
- (S)-2,3-epoxysqualene = camelliol C
Rhea reactions: (S)-2,3-epoxysqualene = camelliol C (RHEA:31011)

Swiss-Prot proteins (1 in 1 organisms):
- Arabidopsis thaliana (Mouse-ear cress): CAMS1 (P0C8Y0)

This is EC 5.4.99.38, camelliol C synthase.
Class: Isomerases (EC 5.-.-.-) > Intramolecular transferases (EC 5.4.-.-) > Transferring other groups (EC 5.4.99.-)
Comments:
- The product is 97% camelliol, 2% achilleol A and 0.2% beta-amyrin.
- Achilleol is an isomer of camelliol C with a 4-methylenecyclohexanol ring system.
- This enzyme probably evolved from EC 5.4.99.39.
